A drug

Properties:
- Formula: C20H25NO2. HCl
- Exact mass: 347.1652
- Mol weight: 347.88

Efficacy:
- Smooth muscle relaxant

Name of this drug: Adiphenine hydrochloride (USAN)
KEGG drug D02772

Cross-references:
- CAS: 50-42-0
- PubChem: 17396930
- LigandBox: D02772
- J-GLOBAL: J231.457F
